Guretolimod (USAN/INN)
KEGG drug D12453

[Properties]
Formula: C24H34F3N5O4
Exact mass: 513.2563
Mol weight: 513.55

[Efficacy]
Antineoplastic, Toll-like receptor agonist

[Targets]
TLR7

[Pathways of the targets]
Neutrophil extracellular trap formation (hsa04613)
Toll-like receptor signaling pathway (hsa04620)

[Classification]
Target-based classification of drugs > Signaling molecules and receptors > Pattern recognition receptors > Toll-like receptors > TLR7

[Cross-references]
CAS: 1488364-57-3
PubChem: 497620866
